Carbohydrate degradation in Clostridium botulinum (strain Langeland / NCTC 10281 / Type F)

Class: Carbohydrate degradation

Member: 5-deoxyribose 1-phosphate isomerase, gene drdI (CLI_1353), UniProt A7GCV8, EC 5.3.1.-
  5-deoxy-alpha-D-ribose 1-phosphate => 5-deoxy-D-ribulose 1-phosphate [RHEA:61296]
  Function: Catalyzes the isomerization of 5-deoxy-alpha-D-ribose 1-phosphate to 5-deoxy-D-ribulose 1-phosphate, as part of a 5-deoxyribose salvage pathway that recycles this toxic radical SAM enzyme by-product to mainstream metabolites.
  Evidence for the pathway: by sequence model
